Reaction: FruA-EIIA (MNXM11598) + FruA-EIIBC-phosphate (MNXM11601) = FruA-EIIA-phosphate (MNXM11599) + FruA-EIIBC (MNXM11600)
Not balanced or not checked.
Compounds:
- FruA-EIIA (MNXM11598; seedM:cpd16168)
- FruA-EIIBC-phosphate (MNXM11601; seedM:cpd16171)
- FruA-EIIA-phosphate (MNXM11599; seedM:cpd16169)
- FruA-EIIBC (MNXM11600; seedM:cpd16170)

The same reaction in each source database:
- ModelSEED: FruA-EIIA-phosphate + FruA-EIIBC = FruA-EIIA + FruA-EIIBC-phosphate

Names: rbs_297

Source identifiers: ModelSEED rxn11095
MetaNetX MNXR136475
